MNXR182816: TrnRxn_cpd30717

Reaction: cobalt chloride hexahydrate (MNXM154889) [side 1] = cobalt chloride hexahydrate (MNXM154889) [side 2]
Mass and charge balanced. Transport between compartments.

The same reaction in each source database:
- ModelSEED rxn39213 (TrnRxn_cpd30717): Cobalt chloride hexahydrate [inside] = Cobalt chloride hexahydrate [outside]
